A compound

Properties
* Formula: C20H26N2OS
* Exact mass: 342.1766
* Mol weight: 342.50

Classification
* Narcotics and psychotropics in Japan [br08308.html] > Narcotics by Cabinet Order Article 1 (163 substances)

The compound described above: Thiofentanyl
KEGG compound C22739
Also called: N-{1-[2-(2-Thienyl)ethyl]-4-piperidyl}propionanilide

Cross-references
* CAS: 1165-22-6
* PubChem: 497620094
* ChEBI: 61099
